Rel: innate immunity interactions
Curated in InnateDB. Organism: Mus musculus.

- Rel physically associates with Tnf promoter (physical association; Tnf DNA). chromatin immunoprecipitation assay, dendritic cell, bone marrow, PMID 23075496